Organism: Shigella flexneri

Member: Protein HemY, gene hemY (SF3874), UniProt P0ACC0
  Location: Cell inner membrane; Multi-pass membrane protein
  Function: Involved in a late step of protoheme IX synthesis.

Sub-pathway: protoheme from protoporphyrin-IX
Step 1 of 1: Ferrochelatase, gene hemH (SF0420), UniProt Q83SE5, EC 4.98.1.1
  heme b + 2 H(+) = protoporphyrin IX + Fe(2+) [RHEA:22584]
  Location: Cytoplasm
  Evidence for the pathway: by sequence model

Pathway: protoheme biosynthesis (porphyrin-containing compound metabolism) in Shigella flexneri.
